Organism: Homo sapiens

Regulation collected from pathway and interaction resources:
EPX (Eosinophil peroxidase) activates [this gene product] [SIGNOR; PMID 18694936]
Signalling regulators without a cited paper, each activates [this gene product]: CCL11, IL5 [Wang]

Intercellular roles and location: extracellular, intracellular, secreted, secreted enzyme

Target: RNASE3
Identifier: P12724
Protein name: Eosinophil cationic protein